Target: CIAO2A
Organism: Homo sapiens
Identifier: Q9H5X1
Protein name: Cytosolic iron-sulfur assembly component 2A

Regulation collected from pathway and interaction resources:
- AR (Androgen receptor) regulates transcription of CIAO2A [HTRIdb; PMID 20610535]
- STAT6 (Signal transducer and activator of transcription 6) regulates transcription of CIAO2A [PAZAR; PMID 21828071]
- Binding partners, no direction known: CIAO1 [HINT, HPRD, HuRI, IntAct, SPIKE; PMID 32222833, 33961781, 16189514, 25416956, 32296183, 17145710]

Intercellular roles and location: intracellular